# Fur regulon

Organism: Shewanella sp MR-4
Source: RegPrecise 3
Regulator type: Transcription factor
Regulation mode: repressor (activator)
Size: 58 genes in 35 operons
Method: comparative genomics reconstruction; positions are relative to the first gene's start codon

Regulated operons:
- Shewmr4_3318-Shewmr4_3319. Site: AAATAATAATTATTCTCATTT at -62 (score 6.2). Genes: Shewmr4_3318: TonB-dependent outer membrane receptor; Shewmr4_3319: Periplasmic thioredoxin-family protein.
- Shewmr4_2447. Site: GACTGATAATAATTTTCATTT at -71 (score 5.6). Genes: Shewmr4_2447: Hypothetical protein.
- Shewmr4_1904. Site: AAATGATATTGATTCTCGTTT at -32 (score 5.6). Genes: Shewmr4_1904: Two component transcriptional regulator, Winged helix family.
- COG3182-Sfri_2547. Site: TATTGATAACAATTCGCATTA at -65 (score 5.5). Genes: COG3182 (Shewmr4_2076): PepSY-associated TM helix domain-containing protein; Sfri_2547 (Shewmr4_2075): Conserved hypothetical protein.
- pubA-pubB-pubC-putA-putB. Site: AAATGAGAATGGTTTGCATTT at -222 (score 5.9). Genes: pubA (Shewmr4_1454): Putrescine monooxygenase, PubA; pubB (Shewmr4_1453): N-hydroxyputrescine-succinyl CoA transferase, PubB; pubC (Shewmr4_1452): NTP-dependent putrebactin synthetase, PubC; putA (Shewmr4_1451): TonB-dependent ferric putrebactin siderophore receptor, PutA; putB (Shewmr4_1450): Ferric putrebactin reductase, PutB.
- feoA-feoB. Site: AATTGAAAACTATTATCGTTA at -121 (score 5.4). Genes: feoA (Shewmr4_2505): Ferrous iron transport protein A; feoB (Shewmr4_2504): Ferrous iron transport protein B.
- Shewmr4_3922. Site: AAATAAAAACAATTCTTATTT at -68 (score 5.7). Genes: Shewmr4_3922: TonB-dependent siderophore receptor.
- Shewmr4_3245-piuC. Site: AAATGATAATAATTATTGATT at -106 (score 5.5). Genes: Shewmr4_3245: TonB-dependent siderophore receptor; piuC (Shewmr4_3244): Iron-uptake factor PiuC.
- Sama_0590. Site: TAACGAGAATAATTCTTGTTT at -62 (score 5). Genes: Sama_0590 (Shewmr4_0630): TonB-dependent receptor.
- bfd. Site: ATTTGATAAGCGTTTTCATTT at -54 (score 5.3). Genes: bfd (Shewmr4_0582): Bacterioferritin-associated ferredoxin.
- Shewmr4_1201. Site: AAATGATAATGATTATCACTT at -44 (score 6.1). Genes: Shewmr4_1201: Hypothetical inner membrane protein.
- Shewmr4_2541. Site: GATTGAAAATGATTTTCACTG at -30 (score 4.9). Genes: Shewmr4_2541: Phosphomannomutase (EC 5.4.2.8) clustering with Aga operon.
- Shewmr4_1432. Site: AATTGAGAATGATTCTCATCT at -66 (score 6). Genes: Shewmr4_1432: Hypothetical inner membrane protein.
- Shewmr4_0531. Site: AAATGATAATTATTTACATTA at -145 (score 5.7). Genes: Shewmr4_0531: TonB-dependent siderophore receptor.
- Shewmr4_0304. Site: AATTAAGAACGATTCTCGATT at -193 (score 5.1). Genes: Shewmr4_0304: TonB-dependent siderophore receptor.
- Shewmr4_2386. Site: AAATGAGAATTATTGTCATTT at -98 (score 6.2). Genes: Shewmr4_2386: TonB-dependent siderophore receptor.
- Sfri_2008. Site: TGTTGATAACTATTCTCATTT at -59 (score 5.7). Genes: Sfri_2008 (Shewmr4_2003): Hypothetical protein.
- SO4423.1. Site: CAATAAAAATCGTTATCATTT at -98 (score 5.5). Genes: SO4423.1 (Shewmr4_0286): TonB-dependent ferric achromobactin receptor.
- Shewmr4_0950. Site: AAATGCAAATCGTTCTCAATA at -57 (score 5.6). Genes: Shewmr4_0950: TonB-dependent siderophore receptor.
- omcA. Site: TAATGAGATTTATTCTTATTT at -64 (score 5.7). Genes: omcA (Shewmr4_2509): Surface localized decaheme cytochrome c lipoprotein, OmcA.
- mtrD-mtrE-mtrF. Site: TAACGATAATAGTTTTCAATT at -326 (score 5.4). Genes: mtrD (Shewmr4_2506): Periplasmic decaheme cytochrome c, MtrD; mtrE (Shewmr4_2507): Outer membrane protein, MtrE; mtrF (Shewmr4_2508): Surface localized decaheme cytochrome c lipoprotein, MtrF.
- Shewmr4_0449-Shewmr4_0450-Shewmr4_0451. Site: TATTGCGAACTATTCTCACCA at -153 (score 4.8). Genes: Shewmr4_0449: Iron-regulated inner membrane protein; Shewmr4_0450: Iron-regulated inner membrane protein; Shewmr4_0451: Iron-regulated membrane protein.
- Shewmr4_3919. Site: TAATGAGAATTGTTATCATCT at -60 (score 6). Genes: Shewmr4_3919: Conserved hypothetical inner membrane protein.
- Shewmr4_1010-Shewmr4_1011-Shewmr4_1012. Site: TGTTGATAATAAATATCATTT at -181 (score 5.6). Genes: Shewmr4_1010: Inner membrane protein with PepSY TM helix; Shewmr4_1011: Putative exported protein; Shewmr4_1012: putative exported protein.
- Shewmr4_1806. Site: ATTTAAGAATAATTATCATTC at -47 (score 5.2). Genes: Shewmr4_1806: TonB-dependent receptor.
- Shewmr4_1177-yceI. Site: TTATGATAATGACTATTATTT at -59 (score 5). Genes: Shewmr4_1177: Cytochrome B561; yceI (Shewmr4_1178): Protein yceI precursor.
- viuA. Site: AAATGATATTGGTTATCATTT at -99 (score 6). Genes: viuA (Shewmr4_3727): TonB-dependent receptor.
- Shewmr4_1148-Shewmr4_1147-Shewmr4_1146. Site: AAATGATATTGTTTATCATTT at -177 (score 5.7). Genes: Shewmr4_1148: Conserved hypothetical protein; Shewmr4_1147: Iron-regulated membrane protein; Shewmr4_1146: Conserved hypothetical inner membrane protein.
- fbpA-fbpB-fbpC. Site: AACTGATAACTATTATCATTA at -76 (score 5.7). Genes: fbpA (Shewmr4_3347): ABC iron(III) transporter, periplasmic ligand-binding subunit, FbpA; fbpB (Shewmr4_3346): ABC iron(III) transporter, inner membrane subunit, FbpB; fbpC (Shewmr4_3345): ABC iron(III) transporter, ATPase subunit, FbpC.
- ftn. Site: AAATGCAAATCATTTTTATCA at -132 (score 5.4). Genes: ftn (Shewmr4_0133): Ferritin, Ftn.
- Sama_2655-Sama_2656-Sama_2657-Sama_2658. Site: TAATGATAATGATTTGCGTTG at -84 (score 4.9). Genes: Sama_2655 (Shewmr4_0920): Conserved hypothetical protein; Sama_2656 (Shewmr4_0921): FMN-binding domain protein; Sama_2657 (Shewmr4_0922): ApbE family protein, putative; Sama_2658 (Shewmr4_0923): Hypothetical protein.
- Shewmr4_2768. Site: AGATGAAAATCATTATCATTC at -48 (score 5.8). Genes: Shewmr4_2768: TonB-dependent receptor.
- bfr2-bfr1. Site: TAATGAGAATGCTTTTTATCT at -124 (score 5.4). Genes: bfr2 (Shewmr4_0944): Bacterioferritin subunit 2; bfr1 (Shewmr4_0945): Bacterioferritin subunit 1.
- Shewmr4_3843. Site: AAATCAAATCCATTCTCATTA at -27 (score 5.3). Genes: Shewmr4_3843: Hypothetical outer membrane protein.
- Shewmr4_2112. Site: AAATGCGAATAATTAGCGATT at -42 (score 5). Genes: Shewmr4_2112: Signalling protein with EAL domain.

Biological process: Iron homeostasis
Effector: Iron ion, (Fe2+)
Regulator family: FUR
Regulator locus tag: Shewmr4_1641
Regulog: Fur - Shewanellaceae
